Organism: Bifidobacterium gallicum DSM 20093
Source: RegPrecise 3
Regulator type: Transcription factor
Size: 16 genes in 11 operons
Method: comparative genomics reconstruction; positions are relative to the first gene's start codon

Regulated operons:
Operon pgi
  Site: ATGCAAACGTATGCTG at -207 (score 4.8)
  pgi (BIFGAL_00008): Glucose-6-phosphate isomerase (EC 5.3.1.9)
Operon malR1
  Site: CAACAAACGTTTGCAA at -181 (score 4.7)
  malR1 (BIFGAL_00114): Transcriptional regulator of maltose/maltodextrin utilization, LacI family
Operon ppgK
  Site: ATGCAAACGTTTGTTA at -233 (score 4.8)
  ppgK (BIFGAL_01825): Polyphosphate glucokinase (EC 2.7.1.63)
Operon malE1-malF1-malG1-pulA
  Site: TTGAATACGTTTGCAA at -129 (score 5.5)
  malE1 (BIFGAL_00126): Maltose/maltodextrin ABC transporter, substrate binding protein
  malF1 (BIFGAL_00127): Maltose/maltodextrin ABC transporter, permease protein 1
  malG1 (BIFGAL_00128): Maltose/maltodextrin ABC transporter, permease protein 2
  pulA (BIFGAL_00129): Pullulanase (EC 3.2.1.41)
Operon glgP
  Sites: ATGACTACGTTTGCAA at -168 (score 5.1); CTGAGAACGTATGCAT at -101 (score 4.7)
  glgP (BIFGAL_01952): Glycogen phosphorylase (EC 2.4.1.1)
Operon malE
  Site: ATGATTACGTTTGCAA at -119 (score 4.9)
  malE (BIFGAL_00112): Maltose/maltodextrin ABC transporter, substrate binding protein
Operon BIFGAL_00117-malF-malG
  Site: TTGCAAACGTTTGTTG at -424 (score 4.7)
  BIFGAL_00117: hypothetical protein
  malF (BIFGAL_00118): Maltose/maltodextrin ABC transporter, permease protein 1
  malG (BIFGAL_00119): Maltose/maltodextrin ABC transporter, permease protein 2
Operon malQ
  Site: TTGCAAACGATGGCAG at -149 (score 5.1)
  malQ (BIFGAL_00121): 4-alpha-glucanotransferase (amylomaltase) (EC 2.4.1.25)
Operon malR3
  Site: GTGAGAACGTTTGCAA at -206 (score 5)
  malR3 (BIFGAL_00133): Transcriptional regulator of maltose/maltodextrin utilization, LacI family
Operon aapA
  Site: TTGACAACGTATGCAT at -228 (score 5.1)
  aapA (BIFGAL_01513): Alpha-amylase EC 3.2.1.1 / Pullulanase (EC 3.2.1.41)
Operon agl3
  Site: TTGCAAACGTATTCAA at -106 (score 5.5)
  agl3 (BIFGAL_00125): Alpha-glucosidase

Regulon: MalR1/MalR2/MalR3 regulon
Biological process: Maltose utilization; Maltodextrin utilization
Effector: Maltose
Regulator family: LacI
Regulator locus tag: BIFGAL_00114, BIFGAL_00133
Regulog: MalR1/MalR2/MalR3 - Bifidobacteriaceae
